Reaction: Acetyl-CoA + Hexanoyl-CoA <-> Coenzyme A + 3-Oxooctanoyl-CoA (SABIO-RK)
Pathways: Fatty acid elongation; Fatty acid metabolism; Metabolic pathways
KEGG Reaction: R04747
MetaNetX Reaction: MNXR95197
Rhea Reaction: 31206
MetaCyc Reaction: RXN-14277

Rattus norvegicus: acetyl-CoA C-acyltransferase (EC 2.3.1.16), Acaa1b (P07871). Source: Comparison of the stability and substrate specificity of purified peroxisomal 3-oxoacyl-CoA thiolases A and B from rat liver (PMID 10064897).
  - 3-Oxooctanoyl-CoA + Coenzyme A => Acetyl-CoA + Hexanoyl-CoA; tissue liver; rate law Michaelis-Menten; pH 8, 37 °C; concentration(3-Oxooctanoyl-CoA) 1e-05 to 6e-05 M, Km(3-Oxooctanoyl-CoA) 8.2e-06 M, Vmax 0.002363 katal g^-1, concentration(Coenzyme A) 6e-05 M
  - 3-Oxooctanoyl-CoA + Coenzyme A => Hexanoyl-CoA + Acetyl-CoA; tissue liver; rate law Michaelis-Menten; pH 8, 37 °C; concentration(3-Oxooctanoyl-CoA) 1e-05 M, Km(Coenzyme A) 8.9e-06 M, concentration(Coenzyme A) 1e-05 to 6e-05 M
Rattus norvegicus: acetyl-CoA C-acyltransferase (EC 2.3.1.16), Scp2 (P11915). Source: Substrate specificities of 3-oxoacyl-CoA thiolase A and sterol carrier protein 2/3-oxoacyl-CoA thiolase purified from normal rat liver peroxisomes. Sterol carrier protein 2/3-oxoacyl-CoA thiolase is involved in the metabolism of 2-methyl-branched fatty acids and bile acid intermediates (PMID 9325339).
  - Coenzyme A + 3-Oxooctanoyl-CoA => Acetyl-CoA + Hexanoyl-CoA; tissue liver; rate law Michaelis-Menten; pH 8, 25 °C; concentration(3-Oxooctanoyl-CoA) 1e-05 to 6e-05 M, Vmax 0.0013 katal g^-1, concentration(Coenzyme A) 6e-05 M, Km(3-Oxooctanoyl-CoA) 4.6e-06 M
  - 3-Oxooctanoyl-CoA + Coenzyme A => Hexanoyl-CoA + Acetyl-CoA; tissue liver; rate law Michaelis-Menten; pH 8, 25 °C; concentration(Coenzyme A) 1e-05 to 6e-05 M, concentration(3-Oxooctanoyl-CoA) 1e-05 M, Km(Coenzyme A) 2.7e-06 M
Rattus norvegicus: acetyl-CoA C-acyltransferase (EC 2.3.1.16), Acaa1a (P21775). Source: Substrate specificities of 3-oxoacyl-CoA thiolase A and sterol carrier protein 2/3-oxoacyl-CoA thiolase purified from normal rat liver peroxisomes. Sterol carrier protein 2/3-oxoacyl-CoA thiolase is involved in the metabolism of 2-methyl-branched fatty acids and bile acid intermediates (PMID 9325339).
  - Coenzyme A + 3-Oxooctanoyl-CoA => Hexanoyl-CoA + Acetyl-CoA; tissue liver; rate law Michaelis-Menten; pH 8, 25 °C; Km(3-Oxooctanoyl-CoA) 9.1e-06 M, concentration(Coenzyme A) 6e-05 M, concentration(3-Oxooctanoyl-CoA) 1e-05 to 6e-05 M, Vmax 0.002417 katal g^-1
  - Coenzyme A + 3-Oxooctanoyl-CoA => Hexanoyl-CoA + Acetyl-CoA; tissue liver; rate law Michaelis-Menten; pH 8, 25 °C; concentration(Coenzyme A) 1e-05 to 6e-05 M, Km(Coenzyme A) 9e-06 M, concentration(3-Oxooctanoyl-CoA) 1e-05 M